Enzyme: trans-4-coumaroyl-CoA 2-hydroxylase
EC 1.14.11.62
Class: Oxidoreductases > Acting on paired donors, with incorporation or reduction of molecular oxygen > With 2-oxoglutarate as one donor, and incorporation of one atom of oxygen into each donor
Systematic name: (2E)-3-(4-hydroxyphenyl)prop-2-enoyl-CoA,2-oxoglutarate:oxygen oxidoreductase (2-hydroxylating)
Also called: Diox4 (gene name); C2'H (gene name)

## Reaction
- trans-4-coumaroyl-CoA + 2-oxoglutarate + O2 = 2,4-dihydroxycinnamoyl-CoA + succinate + CO2

## Reactions in KEGG
- p-Coumaroyl-CoA + 2-Oxoglutarate + Oxygen <=> 2,4-Dihydroxycinnamoyl-CoA + Succinate + CO2 (R12306)

## Substrates
- trans-4-coumaroyl-CoA; 2-oxoglutarate; O2

## Products
- 2,4-dihydroxycinnamoyl-CoA; succinate; CO2

## Pathways
- Biosynthesis of various plant secondary metabolites (map00999)
- Biosynthesis of secondary metabolites (map01110)

## Comment
- Requires iron(II) and ascorbate. The product spontaneously undergoes trans-cis isomerization followed by lactonization and cyclization, liberating CoA and forming umbelliferone. The enzymes from the plants Ruta graveolens and Ipomoea batatas also act on trans-feruloyl-CoA (cf. EC 1.14.11.61, feruloyl-CoA 6-hydroxylase).

## Orthologs
- feruloyl-CoA 6-hydroxylase / trans-4-coumaroyl-CoA 2-hydroxylase (DIOX4, IB2, K23378)

## History
- EC 1.14.11.62 created 2019

## References
- Vialart G et al. A 2-oxoglutarate-dependent dioxygenase from Ruta graveolens L. exhibits p-coumaroyl CoA 2'-hydroxylase activity (C2'H): a missing step in the synthesis of umbelliferone in plants. Plant J 70:460-70 (2012) PMID:22168819
- Matsumoto S et al. Molecular cloning and functional analysis of the ortho-hydroxylases of p-coumaroyl coenzyme A/feruloyl coenzyme A involved in formation of umbelliferone and scopoletin in sweet potato, Ipomoea batatas (L.) Lam. Phytochemistry 74:49-57 (2012) PMID:22169019
